protein N-glycosylation processing phase (plants and animals)

Organism: Arabidopsis thaliana
Source: AraCyc PMN 17

Reactions in order:
1. Glc3Man9GlcNAc2-[protein] + H2O => Glc2Man9GlcNAc2-[protein] + β-D-glucopyranose (EC 3.2.1.106; 3.2.1.106-RXN)
   enzyme: mannosyl-oligosaccharide glucosidase, encoded by AT1G24320
   enzyme: alpha-glucosidase, encoded by AT1G67490
2. Glc2Man9GlcNAc2-[protein] + H2O => GlcMan9GlcNAc2-[protein] + α-D-glucopyranose (EC 3.2.1.207; RXN-18907)
   enzyme: mannosyl-oligosaccharide alpha-1,3-glucosidase, encoded by AT5G63840
3. GlcMan9GlcNAc2-[protein] + H2O => Man9GlcNAc2-[protein]  (isomer 9A1,2,3B1,2,3) + α-D-glucopyranose (EC 3.2.1.207; RXN-18908)
   enzyme: mannosyl-oligosaccharide alpha-1,3-glucosidase, encoded by AT5G63840
4. Man9GlcNAc2-[protein]  (isomer 9A1,2,3B1,2,3) + H2O => Man8GlcNAc2-[protein] (isomer 8A1,2,3B1,3) + β-D-mannopyranose (EC 3.2.1.209; RXN-18909)
   enzyme: endoplasmic reticulum Man9GlcNAc2 1,2-alpha-mannosidase, encoded by AT1G27520, AT5G43710
5. Man8GlcNAc2-[protein] (isomer 8A1,2,3B1,3) + H2O => Man7GlcNAc2-protein (isomer 7A1,2,3B1) + β-D-mannopyranose (RXN-18926)
   no enzyme is linked to this step in the database
6. Man7GlcNAc2-protein (isomer 7A1,2,3B1) + H2O => Man6GlcNAc2-[protein] (isomer 6A1,2B1) + β-D-mannopyranose (EC 3.2.1.113; RXN-18927)
   no enzyme is linked to this step in the database
7. Man6GlcNAc2-[protein] (isomer 6A1,2B1) + H2O => Man5GlcNAc2-[protein] (isomer 5A1,2) + β-D-mannopyranose (EC 3.2.1.113; RXN-18928)
   no enzyme is linked to this step in the database
8. Man9GlcNAc2-[protein]  (isomer 9A1,2,3B1,2,3) + H2O => Man8GlcNAc2-[protein] (isomer 8A1,2,3B1,2) + β-D-mannopyranose (RXN-18922)
   no enzyme is linked to this step in the database
   follows step 3
9. GlcMan9GlcNAc2-[protein] + H2O => Man8GlcNAc2-[protein] (isomer 8A1,2,3B1,2) + α-D-glucosyl-(1→3)-α-D-mannose (EC 3.2.1.130; 3.2.1.130-RXN)
   no enzyme is linked to this step in the database
   follows step 2
10. Man8GlcNAc2-[protein] (isomer 8A1,2,3B1,2) + H2O => Man7GlcNAc2-[protein] (isomer 7A1,2B1,2) + β-D-mannopyranose (EC 3.2.1.113; RXN-18930)
   no enzyme is linked to this step in the database
   follows step 8
11. Man7GlcNAc2-[protein] (isomer 7A1,2B1,2) + H2O => Man6GlcNAc2-[protein] (isomer 6A1,2B2) + β-D-mannopyranose (EC 3.2.1.113; RXN-18931)
   no enzyme is linked to this step in the database
12. Man9GlcNAc2-[protein]  (isomer 9A1,2,3B1,2,3) + H2O => Man8GlcNAc2-[protein] (isomer 8A1,2,3B2,3) + β-D-mannopyranose (EC 3.2.1.113; RXN-18923)
   no enzyme is linked to this step in the database
   follows step 3
13. Man8GlcNAc2-[protein] (isomer 8A1,2,3B2,3) + H2O => Man7GlcNAc2-[protein] (isomer 7A1,2,3B2) + β-D-mannopyranose (EC 3.2.1.113; RXN-18924)
   no enzyme is linked to this step in the database
14. Man8GlcNAc2-[protein] (isomer 8A1,2,3B1,2) + H2O => Man7GlcNAc2-[protein] (isomer 7A1,2,3B2) + β-D-mannopyranose (RXN-18919)
   no enzyme is linked to this step in the database
   follows step 8, 9
15. Man7GlcNAc2-[protein] (isomer 7A1,2,3B2) + H2O => Man6GlcNAc2-[protein] (isomer 6A1,2B2) + β-D-mannopyranose (RXN-18920)
   no enzyme is linked to this step in the database
   follows step 13
16. Man6GlcNAc2-[protein] (isomer 6A1,2B2) + H2O => Man5GlcNAc2-[protein] (isomer 5A1,2) + β-D-mannopyranose (RXN-18921)
   no enzyme is linked to this step in the database
   follows step 11
17. Man7GlcNAc2-protein (isomer 7A1,2,3B1) + H2O => Man6GlcNAc2-[protein] (isomer 6A1,2,3) + β-D-mannopyranose (RXN-18929)
   no enzyme is linked to this step in the database
   follows step 5
18. Man8GlcNAc2-[protein] (isomer 8A1,2,3B1,3) + H2O => Man7GlcNAc2-[protein] (isomer 7A1,2,3B3) + β-D-mannopyranose (EC 3.2.1.210; RXN-18916)
   no enzyme is linked to this step in the database
   follows step 4
19. Man7GlcNAc2-[protein] (isomer 7A1,2,3B3) + H2O => Man6GlcNAc2-[protein] (isomer 6A1,2,3) + β-D-mannopyranose (EC 3.2.1.113; RXN-18917)
   no enzyme is linked to this step in the database
20. Man6GlcNAc2-[protein] (isomer 6A1,2,3) + H2O => Man5GlcNAc2-[protein] (isomer 5A1,2) + β-D-mannopyranose (RXN-18918)
   no enzyme is linked to this step in the database
   follows step 17

Genes (5): AT1G24320, GCS1, RSW3, AT1G27520, AT5G43710

Identifier: PWY-7919
Pathway class: Protein Glycosylation
Linked pathways: Glc3Man9GlcNAc2-[protein] -> protein N-glycosylation initial phase (eukaryotic)
